EC 2.4.1.100: 2,1-fructan:2,1-fructan 1-fructosyltransferase (BRENDA) (part 2 of 2)
Reaction: [beta-D-fructosyl-(2->1)-]m + [beta-D-fructosyl-(2->1)-]n = [beta-D-fructosyl-(2->1)-]m-1 + [beta-D-fructosyl-(2->1)-]n+1

Verspreet, J.; Cimini, S.; Vergauwen, R.; Dornez, E.; Locato, V.; Le Roy, K.; De Gara, L.; Van den Ende, W.; Delcour, J.A.; Courtin, C.M. Fructan metabolism in developing wheat (Triticum aestivum L.) kernels (2013), Plant Cell Physiol., 54, 2047-2057.
Organisms: Triticum aestivum
Protein: 1-FFT-A (Q4AEI9) (1-FFT-A (Q4AEI9): var. Homeros)
Substrates and products: 1-kestotriose + 6G-kestotriose -> 1,1-kestotetraose + ? (formation of 1,1-kestotetraose from 1-kestotriose as the single substrate by catalyzing this reaction by transferring fructose from a 1-kestotriose donor to a 6G-kestotriose acceptor)
Function: metabolism (comparative study of all major fructan-metabolizing enzymes together with fructan content, fructan degree of polymerization and the presence of fructan oligosaccharides in developing wheat kernels, overview. Fructan synthesis is catalyzed by sucrose:sucrose 1-fructosyltransferase, EC 2.4.1.99, and sucrose:fructan 6-fructosyltransferase, EC 2.4.1.10, and to a lesser extent by fructan:fructan 1-fructosyltransferase, EC 2.4.1.100); physiological function (fructan accumulation occurs mainly in the first 2 weeks after anthesis, and a maximal fructan concentration of 2.5 mg fructan per kernel is reached at 16 days after anthesis. Fructan synthesis is catalyzed by 1-SST (sucrose:sucrose 1-fructosyltransferase) and 6-SFT (sucrose:fructan 6-fructosyltransferase), and to a lesser extent by 1-FFT (fructan:fructan 1-fructosyltransferase). Despite the presence of 6G-kestotriose in wheat kernel extracts, the measured 6G-FFT (fructan:fructan 6G-fructosyltransferase) activity levels are low)
Source tissue: kernel; kernel (developing from anthesis until maturity. 1-FFT is almost exclusively active during the first 9 days after anthesis and no 1,1-kestotetraose is produced during the last weeks of kernel development)
Names used: 1-FFT; fructan:fructan 1-fructosyltransferase

Mellado-Mojica, E.; Gonzalez de la Vara, L.E.; Lopez, M.G. Fructan active enzymes (FAZY) activities and biosynthesis of fructooligosaccharides in the vacuoles of Agave tequilana c variety plants of different age (2017), Planta, 245, 265-281 .
Organisms: Agave tequilana, Agave tequilana Weber
Protein: A7LJR5 [Agave tequilana, Agave tequilana Weber]
Substrates and products: 2 1-kestose -> 1-nystose + ? [Agave tequilana, Agave tequilana Weber]; 2 sucrose -> D-glucose + beta-D-fructofuranosyl-(2->1)-beta-D-fructofuranosyl alpha-D-glucopyranoside (beta-D-fructofuranosyl-(2->1)-beta-D-fructofuranosyl alpha-D-glucopyranoside i.e. 1-kestose) [Agave tequilana, Agave tequilana Weber]
Localisation: vacuole (activities appeared in all plant developmental stages) [Agave tequilana]
Source tissue: mesontle [Agave tequilana]
Names used: 1-FFT [Agave tequilana]; fructan:fructan 1-fructosyltransferase [Agave tequilana]

Moon, K.; Ko, H.; Park, J.; Sohn, J.; Cho, H.; Park, Y.; Kim, H.; Jeon, J. Expression of Jerusalem artichoke (Helianthus tuberosus L.) fructosyltransferases, and high fructan accumulation in potato tubers (2019), Appl. Biol. Chem., 62, 74 .
Organisms: Helianthus tuberosus
Protein: fft-1 (O81985) (Jerusalem artichoke)
Substrates and products: 1-kestotriose -> inulin
Cloning: expressed in tubers of Solanum tuberosum cultivar Desiree
Names used: 1-FFT; fructan:fructan 1-fructosyltransferase

Wei, H.; Bausewein, A.; Steininger, H.; Su, T.; Zhao, H.; Harms, K.; Greiner, S.; Rausch, T. Linking expression of fructan active enzymes, cell wall invertases and sucrose transporters with fructan profiles in growing taproot of chicory (Cichorium intybus) Impact of hormonal and environmental cues (2016), Front. Plant Sci., 7, 1806 .
Organisms: Cichorium intybus
Natural substrates and products: [beta-D-fructosyl-(2->1)-]m + [beta-D-fructosyl-(2->1)-]n -> [beta-D-fructosyl-(2->1)-]m-1 + [beta-D-fructosyl-(2->1)-]n+1
Expression: down-regulated (enzyme expression is reduced under 0.1 mM 1-aminoyclopropane-1-carboxylic acid and cold (6°C) treatment); up-regulated (0.01 mM abscisic acid upregulates enzyme expression in petiole and leaf 10-24 h after treatment. Prolonged abscisic acid treatment to 72 h causes an induction of enzyme expression also in taproot. The enzyme expression is also upregulated 10 days after nitrogen starvation in all three organs)
Source tissue: leaf; petiole; taproot
Names used: 1-FFT; fructan:fructan-1-fructosyltransferase

Nemati, F.; Ghanati, F.; Gavlighi, H.A.; Sharifi, M. Fructan dynamics and antioxidant capacity of 4-day-old seedlings of wheat (Triticum aestivum) cultivars during drought stress and recovery (2018), Funct. Plant Biol., 45, 1000-1008 .
Organisms: Triticum aestivum
Expression: up-regulated (there is an increase in the enzyme activity in a drought-tolerant wheat cultivar exposed to drought stress for 7 days by water cessation)
Source tissue: seedling
Names used: 1-FFT; fructan: fructan 1-fructosyltransferase

Maicaurkaew, S.; Jogloy, S.; Hamaker, B.R.; Ningsanond, S. Fructan fructan 1-fructosyltransferase and inulin hydrolase activities relating to inulin and soluble sugars in Jerusalem artichoke (Helianthus tuberosus Linn.) tubers during storage (2017), J. Food Sci. Technol., 54, 698-706 .
Organisms: Helianthus tuberosus
Protein: Jerusalem artichoke
Substrates and products: 1-kestose + 1-kestose -> nystose
Expression: down-regulated (the enzyme activity in harvested tubers continuously decreases from 30 to 70 days after flowering. During storage of the tubers, a gradual decrease in enzyme activity takes placed)
Source tissue: tuber
Names used: 1-FFT; fructan:fructan 1-fructosyltransferase

Burghardt, J.P.; Coletta, L.A.; van der bolt, r.; ebrahimi, m.; gerlach, d.; czermak, p. development and characterization of an enzyme membrane reactor for fructo-oligosaccharide production (2019), Membranes, 9, 148 .
Organisms: Aspergillus terreus
Subunits: x * 87500, calculated from amino acid sequence
pH optimum: 5.8
Temperature optimum: 70 °C
Cloning: expressed in Kluyveromyces lactis strain GG799
Names used: 1-FFT